Drug group: Gonadorelin
KEGG drug group DG00499

## Class
- Hormonal agent
- DG01494  Gonadotropin-releasing hormone receptor agonist

## Members
- D08027  Gonadorelin (INN)
- D00988  Gonadorelin hydrochloride (USP)
- D03267  Gonadorelin diacetate (JP18)  <JP>
- D04361  Gonadorelin acetate (USP)

## Comment
- ATC code: H01CA01 V04CM01
